PtlE, Baeyer-Villiger monooxygenase (MITE MITE0000148; uniprot Q82IY8, genpept BAC70705.1)

Organism: Streptomyces avermitilis (strain ATCC 31267 / DSM 46492 / JCM 5070 / NBRC 14893 / NCIMB 12804 / NRRL 8165 / MA-4680)
Entry retired

Reaction 1: oxidation
  C[C@@H]1C(=O)C[C@H]2C(C(=O)O)=CC3CC(C)(C)C[C@]312 => C[C@@H]1C(=O)OC[C@H]2C(C(=O)O)=CC3CC(C)(C)C[C@]312 [intermediate]
  reaction SMARTS: [#6:14]-[#6@@H:12]1-[#6:13](=[O:19])-[#6:11]-[#6@H:8]2-[#6:7](=[#6:6]-[#6:3]3-[#6:2][C@:1]([#6:10])([#6:9])[#6:4][C@:5]123)-[#6:15](-[#8:16])=[O:17]>>[#6:14]-[#6@@H:12]1-[#6:13](=[O:19])-[#8:20]-[#6:11]-[#6@H:8]2-[#6:7](=[#6:6]-[#6:3]3-[#6:2][C@@:1]([#6:9])([#6:10])[#6:4][C@:5]123)-[#6:15](-[#8:16])=[O:17] |r,c:6,27,@:29,@@:10|
  Rhea 66944
  evidence: Knock-out studies; doi:10.1021/bi1019786

References: doi:10.1021/bi060419n